MNXR183240: all-trans-retinyl ester acylhydrolase, 11-cis-retinol forming

Reaction: 11-cis-retinol (MNXM1363772) + Fatty acid (MNXM739622) = Retinyl ester (MNXM728436) + H2O (WATER)
Not balanced or not checked.
Compounds:
- 11-cis-retinol (MNXM1363772; chebi:16302), C20H30O, charge 0, SMILES CC1=C(/C=C/C(C)=C/C=C\C(C)=C\CO)C(C)(C)CCC1
- Fatty acid (MNXM739622; seedM:cpd19000), CHO2*, charge 0, SMILES [*]C(=O)O[H]
- Retinyl ester (MNXM728436; seedM:cpd12018), C21H29O2*, charge 0, SMILES [*]C(=O)OC/C=C(C)/C=C/C=C(C)/C=C/C1=C(C)CCCC1(C)C
- H2O (WATER; mnx:WATER), H2O, charge 0, SMILES [H]O[H]

The same reaction in each source database:
- ModelSEED rxn39897 (all-trans-retinyl ester acylhydrolase, 11-cis-retinol forming): H2O + Retinyl ester = H+ + 11-cis-Retinol + Fatty acid
